Text mining of the figure suggests these Homo sapiens genes: AHR, ARNT, KLF6, E2F1, ECT
Text mining of the figure suggests these Mus musculus genes: Ahr, Arnt, Klf6, E2f1

Caption: AhR activation mechanisms in mammalian cells. The inactive form of AhR is retained as a complex with chaperone proteins, including HSP90, XAP2, and P23, in the cytoplasm. Many exogenous AhR ligands, such as environmental pollutants, natural compounds, various drugs, and some endogenous substances, induce a conformational alteration in AhR to activate nuclear transport. In the nucleus, AhR works through two signaling pathways. In the canonical pathway, AhR and ARNT binding expose 5′-GCGTG-3′ as the core consensus motif. Subsequently, it regulates its target genes, such as CYP1A1, CYP1A2, and NQO1, which are involved in xenobiotic metabolism. Noncanonical signaling occurs mainly through interactions with other regulatory proteins, such as KLF6, RelB, and NF-κB, which are involved in cell cycle regulation, growth differentiation, and the inflammatory response.
Paper: Species-Specific Differences in Aryl Hydrocarbon Receptor Responses: How and Why?. Xiaoting Xu, et al. Int J Mol Sci. 2021 Dec;22(24):13293. PMC8708342, F2
Pathway figure: Species-Specific Differences in Aryl Hydrocarbon Receptor Responses: How and Why?
